Organism: Homo sapiens

Regulation collected from pathway and interaction resources:
- E2F4 (Transcription factor E2F4) regulates transcription of [this gene product] [HTRIdb; PMID 17531812]
- FOXP3 (Forkhead box protein P3) regulates transcription of [this gene product] [HTRIdb; PMID 20554955]
- Binding partners, no direction known: TPM1 [HINT, IntAct; PMID 25910212]

Intercellular roles and location: intracellular

Target: CAGE1
Identifier: Q8TC20
Protein name: Cancer-associated gene 1 protein